DNA(N) (cpd29201) in ModelSEED biochemistry

Consumed in:
- Deoxynucleoside triphosphate + DNA(N) <=> PPi + DNA (rxn49481)
- DNA(N) + dZTP <=> PPi + DNA(n)-Z (rxn56381)